Class: catalytic receptor

Members:
1. Interleukin-3 receptor, subunit Interleukin 3 receptor, α subunit|Cytokine receptor common β subunit
2. Interleukin-5 receptor, subunit Interleukin 5 receptor, α subunit|Cytokine receptor common β subunit
3. Granulocyte macrophage colony-stimulating factor receptor, subunit GM-CSF receptor, α subunit|Cytokine receptor common β subunit
4. Interleukin 3 receptor, α subunit: IL3RA (interleukin 3 receptor subunit alpha)
5. Interleukin 5 receptor, α subunit: IL5RA (interleukin 5 receptor subunit alpha)
6. GM-CSF receptor, α subunit: CSF2RA (colony stimulating factor 2 receptor subunit alpha)
7. Cytokine receptor common β subunit: CSF2RB (colony stimulating factor 2 receptor subunit beta)

Target family: IL-3 receptor family